MNXR204932: reaction in the MetaNetX namespace

Reaction: Hexaglutamyl folate (MNXM56392) + L-glutamate (MNXM741173) = Heptaglutamyl folate (THF) (MNXM5780) + H2O (WATER)
Not balanced or not checked.
Compounds:
- Hexaglutamyl folate (MNXM56392; hmdb:HMDB0006563), C44H54N12O21, charge 0, SMILES NC1=NC(=O)C2=C(N=CC(CNC3=CC=C(C(=O)N(C(=O)CC[C@H](N)C(=O)O)[C@](C(=O)CC[C@H](N)C(=O)O)(C(=O)OC(=O)CC[C@H](N)C(=O)O)C(CC(=O)O)(C(=O)CC[C@H](N)C(=O)O)C(=O)CC[C@H](N)C(=O)O)C=C3)=N2)N1
- L-glutamate (MNXM741173; chebi:29985), C5H8NO4, charge -1, SMILES [NH3+][C@@H](CCC(=O)[O-])C(=O)[O-]
- Heptaglutamyl folate (THF) (MNXM5780; biggM:7thf), C49H57N13O24, charge -8, SMILES NC1=NC2=C(NC(CNC3=CC=C(C(=O)N(C(=O)CCC(N)C(=O)[O-])[C@](C(=O)CCC(N)C(=O)[O-])(C(=O)OC(=O)CCC(N)C(=O)[O-])C(C(=O)CCC(N)C(=O)[O-])(C(=O)CCC(N)C(=O)[O-])C(C(=O)[O-])C(=O)CCC(N)C(=O)[O-])C=C3)CN2)C([O-])=N1
- H2O (WATER; mnx:WATER), H2O, charge 0, SMILES [H]O[H]

The same reaction in each source database:
- VMH GGH_7THFe: Water + heptaglutamyl folate (THF) => L-glutamate + hexaglutamyl folate  (THF)
- VMH GGH_7THFl: Water + heptaglutamyl folate (THF) => hexaglutamyl folate  (THF) + L-glutamate
